Data on one enzyme class from the literature (BRENDA) (part 10 of 17)
Reaction: Hydrolysis of four peptide bonds in the viral precursor polyprotein, commonly with Asp or Glu in the P6 position, Cys or Thr in P1 and Ser or Ala in P1'
Ki in Hepacivirus C: 0.000096 mM for acetyl-EEVVP-norvaline-(CO)-GMSYS-NH2 (pH 6.5, 30°C) [Liu 2011]; 0.0016 mM for acetyl-EEVVP-norvaline-(CO)-phenethylamide (pH 6.5, 30°C) [Liu 2011]; 0.02 mM for SCH217135 (pH 6.5, 30°C) [Liu 2011]; 0.048 mM for SCH217142 (pH 6.5, 30°C) [Liu 2011]; 0.06 mM for 4MeBu-P-norvaline-(CO)-GMSYS-NH2 (pH 6.5, 30°C) [Liu 2011]; 0.06 mM for SCH217942 (pH 6.5, 30°C) [Liu 2011]; 0.08 mM for acetyl-P-norvaline-(CO)-GMSYS-NH2 (pH 6.5, 30°C) [Liu 2011]; 0.000015 mM for telaprevir (pH and temperature not specified in the publication) [Belfrage 2016]; 0.000015 mM for methyl 2-(2-(3-(3-(tert-butyl)ureido)-5-chloro-6-(2-cyclohexylethyl)-2-oxopyrazin-1(2H)-yl)acetamido)benzoate (inhibition of enzyme mutant R155K, pH and temperature not specified in the publication) [Belfrage 2016]; 0.000017 mM for 2-(2-(3-(3-(tert-butyl)ureido)-5-chloro-6-(2-cyclohexylethyl)-2-oxopyrazin-1(2H)-yl)acetamido)benzoic acid (inhibition of enzyme mutant R155K, pH and temperature not specified in the publication) [Belfrage 2016]; 0.00002 mM for 2-(2-(3-(3-(tert-butyl)ureido)-5-chloro-6-(2-cyclohexylethyl)-2-oxopyrazin-1(2H)-yl)acetamido)-4-fluoro-N-((4-(trifluoromethyl)phenyl)sulfonyl)benzamide (inhibition of enzyme mutant R155K, pH and temperature not specified in the publication) [Belfrage 2016]; 0.00002 mM for 3-(benzyloxy)-1-(2-(3-(3-(tert-butyl)ureido)-5-chloro-6-(2-cyclohexylethyl)-2-oxopyrazin-1(2H)-yl)acetamido)-N-((4-(trifluoromethyl)phenyl)sulfonyl)cyclobutane-1-carboxamide (inhibition of enzyme mutant R155K, pH and temperature not specified in the publication) [Belfrage 2016]; 0.000024 mM for 2-(3-(3-(tert-butyl)ureido)-5-chloro-6-(2-cyclohexylethyl)-2-oxopyrazin-1(2H)-yl)-N-(4-(2-oxo-2-(4-(trifluoromethyl)phenylsulfonamido)ethyl)phenyl)acetamide (inhibition of enzyme mutant R155K, pH and temperature not specified in the publication) [Belfrage 2016]; 0.00003 mM for 2-(2-(3-(3-(tert-butyl)ureido)-5-chloro-6-(2-cyclohexylethyl)-2-oxopyrazin-1(2H)-yl)acetamido)-4-(pyrimidin-5-yl)-N-((4-(trifluoromethyl)phenyl)sulfonyl)benzamide (inhibition of enzyme mutant R155K, pH and temperature not specified in the publication) [Belfrage 2016]; 0.00003 mM for 2-(2-[3-[(tert-butylcarbamoyl)amino]-5-chloro-6-(2-cyclohexylethyl)-2-oxopyrazin-1(2H)-yl]acetamido)-N-[4-(trifluoromethyl)benzene-1-sulfonyl]benzamide (inhibition of enzyme mutant R155K, pH and temperature not specified in the publication) [Belfrage 2016]; 0.00003 mM for N-((2-(2-(3-(3-(tert-butyl)ureido)-5-chloro-6-(naphthalen-1-ylmethyl)-2-oxopyrazin-1(2H)-yl)acetamido)phenyl)sulfonyl)-4-(trifluoromethyl)benzamide (inhibition of enzyme mutant R155K, pH and temperature not specified in the publication) [Belfrage 2016]
Ki in Hepacivirus C: 0.00004 mM for N-[2-(2-[3-[(tert-butylcarbamoyl)amino]-5-chloro-2-oxo-6-(2-phenylethyl)pyrazin-1(2H)-yl]acetamido)-4-chlorobenzene-1-sulfonyl]-4-(trifluoromethyl)benzamide (inhibition of enzyme mutant R155K, pH and temperature not specified in the publication) [Belfrage 2016]; 0.00006 mM for 4-(2-(3-(3-(tert-butyl)ureido)-5-chloro-6-(2-cyclohexylethyl)-2-oxopyrazin-1(2H)-yl)acetamido)-N-((4-(trifluoromethyl)phenyl)sulfonyl)benzamide (inhibition of enzyme mutant R155K, pH and temperature not specified in the publication) [Belfrage 2016]; 0.00006 mM for N-((3-(2-(3-(3-(tert-butyl)ureido)-5-chloro-6-(naphthalen-1-ylmethyl)-2-oxopyrazin-1(2H)-yl)acetamido)phenyl)sulfonyl)-4-(trifluoromethyl)benzamide (inhibition of enzyme mutant R155K, pH and temperature not specified in the publication) [Belfrage 2016]; 0.00007 mM for 2-(2-[6-benzyl-3-[(tert-butylcarbamoyl)amino]-5-chloro-2-oxopyrazin-1(2H)-yl]acetamido)-N-[4-(trifluoromethyl)benzene-1-sulfonyl]benzamide (inhibition of enzyme mutant R155K, pH and temperature not specified in the publication) [Belfrage 2016]; 0.00007 mM for 3-(benzyloxy)-1-(2-(3-(3-(tert-butyl)ureido)-5-chloro-6-(2-cyclohexylethyl)-2-oxopyrazin-1(2H)-yl)acetamido)-N-((4-(trifluoromethyl)phenyl)sulfonyl)cyclobutane-1-carboxamide (inhibition of full-length wild-type enzyme, pH and temperature not specified in the publication) [Belfrage 2016]; 0.00009 mM for 2-(2-[3-[(tert-butylcarbamoyl)amino]-5-chloro-6-[(naphthalen-1-yl)methyl]-2-oxopyrazin-1(2H)-yl]acetamido)-4-chloro-N-[4-(trifluoromethyl)benzene-1-sulfonyl]benzamide (inhibition of enzyme mutant R155K, pH and temperature not specified in the publication) [Belfrage 2016]; 0.0001 mM for 3-(2-(3-(3-(tert-b-5-chloro-6-(2-cyclohexylethyl)-2-oxopyrazin-1(2H)-yl)acetamido)-5-(trifluoromethyl)-N-((4-(trifluoromethyl)phenyl)sulfonyl)benzamide (inhibition of full-length wild-type enzyme, pH and temperature not specified in the publication) [Belfrage 2016]; 0.00011 mM for 2-(2-(3-(3-(tert-butyl)ureido)-5-chloro-6-(2-cyclohexylethyl)-2-oxopyrazin-1(2H)-yl)acetamido)-4-fluoro-N-((4-(trifluoromethyl)phenyl)sulfonyl)benzamide (inhibition of full-length wild-type enzyme, pH and temperature not specified in the publication) [Belfrage 2016]; 0.00012 mM for 2-(2-(3-(3-(tert-butyl)ureido)-5-chloro-6-(2-cyclohexylethyl)-2-oxopyrazin-1(2H)-yl)acetamido)-4-(pyrimidin-5-yl)-N-((4-(trifluoromethyl)phenyl)sulfonyl)benzamide (inhibition of full-length wild-type enzyme, pH and temperature not specified in the publication) [Belfrage 2016]
Ki in Hepacivirus C: 0.00012 mM for 2-(2-(3-(3-(tert-butyl)ureido)-5-chloro-6-(2-cyclohexylethyl)-2-oxopyrazin-1(2H)-yl)acetamido)-N-((4-(trifluoromethyl)phenyl)sulfonyl)-4-vinylbenzamide (inhibition of full-length wild-type enzyme, pH and temperature not specified in the publication) [Belfrage 2016]; 0.00012 mM for 2-(2-(3-(3-(tert-butyl)ureido)-5-chloro-6-(2-cyclohexylethyl)-2-oxopyrazin-1(2H)-yl)acetamido)-Ntosylbenzamide (inhibition of full-length wild-type enzyme, pH and temperature not specified in the publication) [Belfrage 2016]; 0.00012 mM for 2-(2-(3-(3-(tert-butyl)ureido)-5-chloro-6-(2-cyclohexylethyl)-2-oxopyrazin-1(2H)-yl)acetamido)benzoic acid (inhibition of full-length wild-type enzyme, pH and temperature not specified in the publication) [Belfrage 2016]; 0.00012 mM for methyl 2-(2-(3-(3-(tert-butyl)ureido)-5-chloro-6-(2-cyclohexylethyl)-2-oxopyrazin-1(2H)-yl)acetamido)benzoate (inhibition of full-length wild-type enzyme, pH and temperature not specified in the publication) [Belfrage 2016]; 0.00013 mM for 2-(2-(3-(3-(tert-butyl)ureido)-5-chloro-6-(2-cyclohexylethyl)-2-oxopyrazin-1(2H)-yl)acetamido)-N-((2-(trifluoromethyl)phenyl)sulfonyl)benzamide (inhibition of full-length wild-type enzyme, pH and temperature not specified in the publication) [Belfrage 2016]; 0.00014 mM for 2-(2-[3-[(tert-butylcarbamoyl)amino]-5-chloro-6-(2-cyclohexylethyl)-2-oxopyrazin-1(2H)-yl]acetamido)-N-[4-(trifluoromethyl)benzene-1-sulfonyl]benzamide (inhibition of full-length wild-type enzyme, pH and temperature not specified in the publication) [Belfrage 2016]; 0.00014 mM for 2-(3-(3-(tert-butyl)ureido)-5-chloro-6-(2-cyclohexylethyl)-2-oxopyrazin-1(2H)-yl)-N-(4-(2-oxo-2-(4-(trifluoromethyl)phenylsulfonamido)ethyl)phenyl)acetamide (inhibition of full-length wild-type enzyme, pH and temperature not specified in the publication) [Belfrage 2016]; 0.00015 mM for 1-(2-(6-benzyl-3-(3-(tert-butyl)ureido)-5-chloro-2-oxopyrazin-1(2H)-yl)acetamido)-3-(benzyloxy)-N-((4-(trifluoromethyl)phenyl)sulfonyl)cyclobutane-1-carboxamide (inhibition of full-length wild-type enzyme, pH and temperature not specified in the publication) [Belfrage 2016]; 0.00015 mM for 4-bromo-2-(2-(3-(3-(tert-butyl)ureido)-5-chloro-6-(2-cyclohexylethyl)-2-oxopyrazin-1(2H)-yl)acetamido)-N-((4-(trifluoromethyl)phenyl)sulfonyl)benzamide (inhibition of full-length wild-type enzyme, pH and temperature not specified in the publication) [Belfrage 2016]; 0.00017 mM for 3-(2-(3-(3-(tert-butyl)ureido)-5-chloro-6-(2-cyclohexylethyl)-2-oxopyrazin-1(2H)-yl)acetamido)-N-((4-(trifluoromethyl)phenyl)sulfonyl)benzamide (inhibition of full-length wild-type enzyme, pH and temperature not specified in the publication) [Belfrage 2016]
Ki in Hepacivirus C: 0.00017 mM for N-((4-(2-(3-(3-(tert-butyl)ureido)-5-chloro- 6-(naphthalen-1-ylmethyl)-2-oxopyrazin-1(2H)-yl)acetamido)phenyl)sulfonyl)-4-(trifluoromethyl)benzamide (inhibition of full-length wild-type enzyme, pH and temperature not specified in the publication) [Belfrage 2016]; 0.00017 mM for N-[2-(2-[3-[(tert-butylcarbamoyl)amino]-5-chloro-2-oxo-6-(2-phenylethyl)pyrazin-1(2H)-yl]acetamido)-4-chlorobenzene-1-sulfonyl]-4-(trifluoromethyl)benzamide (inhibition of full-length wild-type enzyme, pH and temperature not specified in the publication) [Belfrage 2016]; 0.00018 mM for N-((2-(2-(3-(3-(tert-butyl)ureido)-5-chloro-6-(naphthalen-1-ylmethyl)-2-oxopyrazin-1(2H)-yl)acetamido)phenyl)sulfonyl)-4-(trifluoromethyl)benzamide (inhibition of full-length wild-type enzyme, pH and temperature not specified in the publication) [Belfrage 2016]; 0.00019 mM for N-((3-(2-(3-(3-(tert-butyl)ureido)-5-chloro-6-(naphthalen-1-ylmethyl)-2-oxopyrazin-1(2H)-yl)acetamido)phenyl)sulfonyl)-4-(trifluoromethyl)benzamide (inhibition of full-length wild-type enzyme, pH and temperature not specified in the publication) [Belfrage 2016]; 0.00022 mM for 2-(2-[3-[(tert-butylcarbamoyl)amino]-5-chloro-2-oxo-6-(2-phenylethyl)pyrazin-1(2H)-yl]acetamido)-4-chloro-N-[4-(trifluoromethyl)benzene-1-sulfonyl]benzamide (inhibition of full-length wild-type enzyme, pH and temperature not specified in the publication) [Belfrage 2016]; 0.00023 mM for 2-(2-(3-(3-(tert-butyl)ureido)-5-chloro-6-(2-cyclohexylethyl)-2-oxopyrazin-1(2H)-yl)acetamido)-N-((3-(trifluoromethyl)phenyl)sulfonyl)benzamide (inhibition of full-length wild-type enzyme, pH and temperature not specified in the publication) [Belfrage 2016]; 0.00026 mM for 2-(2-(3-(3-(tert-butyl)ureido)-5-chloro-6-(2-cyclohexylethyl)-2-oxopyrazin-1(2H)-yl)acetamido)-Nmethyl-N-((4-(trifluoromethyl)phenyl)sulfonyl)benzamide (inhibition of full-length wild-type enzyme, pH and temperature not specified in the publication) [Belfrage 2016]; 0.00026 mM for 4-(2-(3-(3-(tert-butyl)ureido)-5-chloro-6-(2-cyclohexylethyl)-2-oxopyrazin-1(2H)-yl)acetamido)-N-((4-(trifluoromethyl)phenyl)sulfonyl)benzamide (inhibition of full-length wild-type enzyme, pH and temperature not specified in the publication) [Belfrage 2016]; 0.00027 mM for 2-(2-[6-benzyl-3-[(tert-butylcarbamoyl)amino]-5-chloro-2-oxopyrazin-1(2H)-yl]acetamido)-N-[4-(trifluoromethyl)benzene-1-sulfonyl]benzamide (inhibition of full-length wild-type enzyme, pH and temperature not specified in the publication) [Belfrage 2016]
Ki in Hepacivirus C: 0.00031 mM for 2-(2-[3-[(tert-butylcarbamoyl)amino]-5-chloro-6-[(naphthalen-1-yl)methyl]-2-oxopyrazin-1(2H)-yl]acetamido)-4-chloro-N-[4-(trifluoromethyl)benzene-1-sulfonyl]benzamide (inhibition of full-length wild-type enzyme, pH and temperature not specified in the publication) [Belfrage 2016]; 0.00045 mM for 1-(2-(6-Benzyl-3-(3-(tert-butyl)ureido)-2-oxopyrazin-1(2H)-yl)acetamido)-3-hydroxy-N-((4-(trifluoromethyl)phenyl)sulfonyl)cyclobutane-1-carboxamide (inhibition of full-length wild-type enzyme, pH and temperature not specified in the publication) [Belfrage 2016]; 0.01 mM for 2-(6-benzyl-3-(3-(tert-butyl)ureido)-5-chloro-2-oxopyrazin-1(2H)-yl)acetate (inhibition of full-length wild-type enzyme, pH and temperature not specified in the publication) [Belfrage 2016]; 0.000000043 mM for (1aR,5S,8S,9S,10R,22aR)-5-tert-butyl-N-[(1R,2R)-1-[(cyclopropanesulfonyl)carbamoyl]-2-(difluoromethyl)cyclopropyl]-9-ethyl-18,18-difluoro-14-methoxy-3,6-dioxo-1,1a,3,4,5,6,9,10,18,19,20,21,22,22a-tetradecahydro-8H-7,10-methanocyclopropa[18,19][1,10,3,6]dioxadiazacyclononadecino[11,12-b]quinoxaline-8-carboxamide (pH and temperature not specified in the publication) [Taylor 2019]; 0.000000053 mM for (1aR,5S,8S,9S,10R,19E,22aR)-5-tert-butyl-N-[(1R,2R)-2-(difluoromethyl)-1-[(1-methylcyclopropane-1-sulfonyl)carbamoyl]cyclopropyl]-9-ethyl-18,18-difluoro-14-methoxy-3,6-dioxo-1,1a,3,4,5,6,9,10,18,21,22,22a-dodecahydro-8H-7,10-methanocyclopropa[18,19][1,10,3,6]dioxadiazacyclononadecino[11,12-b]quinoxaline-8-carboxamide (pH and temperature not specified in the publication) [Taylor 2019]; 0.000000063 mM for (1aR,5S,8S,9S,10R,22aR)-5-tert-butyl-N-[(1R,2R)-2-(difluoromethyl)-1-[(1-methylcyclopropane-1-sulfonyl)carbamoyl]cyclopropyl]-9-ethyl-18,18-difluoro-14-methoxy-3,6-dioxo-1,1a,3,4,5,6,9,10,18,19,20,21,22,22a-tetradecahydro-8H-7,10-methanocyclopropa[18,19][1,10,3,6]dioxadiazacyclononadecino[11,12-b]quinoxaline-8-carboxamide (pH and temperature not specified in the publication) [Taylor 2019]; 0.000000067 mM for (1aR,5S,10R,22aR)-5-tert-butyl-N-[(1R,2R)-2-(difluoromethyl)-1-[(1-methylcyclopropane-1-sulfonyl)carbamoyl]cyclopropyl]-9-ethyl-14-methoxy-3,6-dioxo-1,1a,3,4,5,6,9,10,18,19,20,21,22,22a-tetradecahydro-8H-7,10-methanocyclopropa[18,19][1,10,3,6]dioxadiazacyclononadecino[11,12-b]quinoxaline-8-carboxamide (pH and temperature not specified in the publication) [Taylor 2019]; 0.000000081 mM for (1aR,5S,8S,9S,10R,22aR)-5-tert-butyl-N-[(1R,2S)-1-[(cyclopropanesulfonyl)carbamoyl]-2-ethenylcyclopropyl]-9-ethyl-18,18-difluoro-14-methoxy-3,6-dioxo-1,1a,3,4,5,6,9,10,18,19,20,21,22,22a-tetradecahydro-8H-7,10-methanocyclopropa[18,19][1,10,3,6]dioxadiazacyclononadecino[11,12-b]quinoxaline-8-carboxamide (pH and temperature not specified in the publication) [Taylor 2019]
Ki in Hepacivirus C: 0.000000094 mM for (1aR,5S,8S,9S,10R,22aR)-5-tert-butyl-N-[(1R,2S)-1-[(cyclopropanesulfonyl)carbamoyl]-2-ethenylcyclopropyl]-18,18-difluoro-14-methoxy-9-methyl-3,6-dioxo-1,1a,3,4,5,6,9,10,18,19,20,21,22,22a-tetradecahydro-8H-7,10-methanocyclopropa[18,19][1,10,3,6]dioxadiazacyclononadecino[11,12-b]quinoxaline-8-carboxamide (pH and temperature not specified in the publication) [Taylor 2019]; 0.0000001 mM for (1aR,5S,10R,22aR)-5-tert-butyl-N-[(1R,2R)-2-(difluoromethyl)-1-[(1-methylcyclopropane-1-sulfonyl)carbamoyl]cyclopropyl]-14-methoxy-9-methyl-3,6-dioxo-1,1a,3,4,5,6,9,10,18,19,20,21,22,22a-tetradecahydro-8H-7,10-methanocyclopropa[18,19][1,10,3,6]dioxadiazacyclononadecino[11,12-b]quinoxaline-8-carboxamide (pH and temperature not specified in the publication) [Taylor 2019]; 0.00000012 mM for (1aR,5S,10R,22aR)-5-tert-butyl-N-[(1R,2R)-2-(difluoromethyl)-1-[(1-methylcyclopropane-1-sulfonyl)carbamoyl]cyclopropyl]-14-methoxy-3,6-dioxo-9-propyl-1,1a,3,4,5,6,9,10,18,19,20,21,22,22a-tetradecahydro-8H-7,10-methanocyclopropa[18,19][1,10,3,6]dioxadiazacyclononadecino[11,12-b]quinoxaline-8-carboxamide (pH and temperature not specified in the publication) [Taylor 2019]; 0.00000013 mM for (1aR,5S,8S,9S,10R,22aR)-5-tert-butyl-N-[(1R,2R)-2-(difluoromethyl)-1-[(1-methylcyclopropane-1-sulfonyl)carbamoyl]cyclopropyl]-9-ethyl-18-fluoro-14-methoxy-3,6-dioxo-1,1a,3,4,5,6,9,10,18,19,20,21,22,22a-tetradecahydro-8H-7,10-methanocyclopropa[18,19][1,10,3,6]dioxadiazacyclononadecino[11,12-b]quinoxaline-8-carboxamide (pH and temperature not specified in the publication) [Taylor 2019]; 0.000000165 mM for (1aR,5S,10R,22aR)-5-tert-butyl-N-[(1R,2R)-2-(difluoromethyl)-1-[(1-methylcyclopropane-1-sulfonyl)carbamoyl]cyclopropyl]-14-methoxy-3,6-dioxo-1,1a,3,4,5,6,9,10,18,19,20,21,22,22a-tetradecahydro-8H-7,10-methanocyclopropa[18,19][1,10,3,6]dioxadiazacyclononadecino[11,12-b]quinoxaline-8-carboxamide (pH and temperature not specified in the publication) [Taylor 2019]; 0.00000053 mM for (1aR,5S,8S,9S,10R,22aR)-5-tert-butyl-N-[(1R,2R)-1-[(cyclopropanesulfonyl)carbamoyl]-2-ethylcyclopropyl]-18,18-difluoro-14-methoxy-9-methyl-3,6-dioxo-1,1a,3,4,5,6,9,10,18,19,20,21,22,22a-tetradecahydro-8H-7,10-methanocyclopropa[18,19][1,10,3,6]dioxadiazacyclononadecino[11,12-b]quinoxaline-8-carboxamide (pH and temperature not specified in the publication) [Taylor 2019]; 0.000000563 mM for (1aR,5S,8S,9S,10R,22aR)-5-tert-butyl-N-[(1R,2R)-1-[(cyclopropanesulfonyl)carbamoyl]-2-ethylcyclopropyl]-9-ethyl-18,18-difluoro-14-methoxy-3,6-dioxo-1,1a,3,4,5,6,9,10,18,19,20,21,22,22a-tetradecahydro-8H-7,10-methanocyclopropa[18,19][1,10,3,6]dioxadiazacyclononadecino[11,12-b]quinoxaline-8-carboxamide (pH and temperature not specified in the publication) [Taylor 2019]
Ki in Hepacivirus C: 0.00000063 mM for (1aR,5S,10R,22aR)-9-(butan-2-yl)-5-tert-butyl-N-[(1R,2R)-2-(difluoromethyl)-1-[(1-methylcyclopropane-1-sulfonyl)carbamoyl]cyclopropyl]-14-methoxy-3,6-dioxo-1,1a,3,4,5,6,9,10,18,19,20,21,22,22a-tetradecahydro-8H-7,10-methanocyclopropa[18,19][1,10,3,6]dioxadiazacyclononadecino[11,12-b]quinoxaline-8-carboxamide (pH and temperature not specified in the publication) [Taylor 2019]; 0.000000838 mM for (1aR,5S,8S,9S,10R,22aR)-5-tert-butyl-N-[(1R,2R)-1-[(cyclopropanesulfonyl)carbamoyl]-2-methylcyclopropyl]-9-ethyl-18,18-difluoro-14-methoxy-3,6-dioxo-1,1a,3,4,5,6,9,10,18,19,20,21,22,22a-tetradecahydro-8H-7,10-methanocyclopropa[18,19][1,10,3,6]dioxadiazacyclononadecino[11,12-b]quinoxaline-8-carboxamide (pH and temperature not specified in the publication) [Taylor 2019]; 0.00000087 mM for (1aR,5S,10S,22aR)-5-tert-butyl-N-[(1R,2R)-2-(difluoromethyl)-1-[(1-methylcyclopropane-1-sulfonyl)carbamoyl]cyclopropyl]-14-methoxy-3,6-dioxo-9-phenoxy-1,1a,3,4,5,6,9,10,18,19,20,21,22,22a-tetradecahydro-8H-7,10-methanocyclopropa[18,19][1,10,3,6]dioxadiazacyclononadecino[11,12-b]quinoxaline-8-carboxamide (pH and temperature not specified in the publication) [Taylor 2019]; 0.00000092 mM for (1aR,5S,8S,9S,10R,22aR)-5-tert-butyl-N-[(1R,2S)-1-[(cyclopropanesulfonyl)carbamoyl]-2-(2,2-difluoroethyl)cyclopropyl]-18,18-difluoro-14-methoxy-9-methyl-3,6-dioxo-1,1a,3,4,5,6,9,10,18,19,20,21,22,22a-tetradecahydro-8H-7,10-methanocyclopropa[18,19][1,10,3,6]dioxadiazacyclononadecino[11,12-b]quinoxaline-8-carboxamide (pH and temperature not specified in the publication) [Taylor 2019]; 0.0000013 mM for (1aR,5S,8S,9S,10R,22aR)-5-tert-butyl-N-[(1R,2S)-1-[(cyclopropanesulfonyl)carbamoyl]-2-(2-fluoroethyl)cyclopropyl]-18,18-difluoro-14-methoxy-9-methyl-3,6-dioxo-1,1a,3,4,5,6,9,10,18,19,20,21,22,22a-tetradecahydro-8H-7,10-methanocyclopropa[18,19][1,10,3,6]dioxadiazacyclononadecino[11,12-b]quinoxaline-8-carboxamide (pH and temperature not specified in the publication) [Taylor 2019]; 0.0000017 mM for (1aR,5S,8S,9S,10R,21aR)-5-tert-butyl-N-[(1R,2R)-2-(difluoromethyl)-1-[(1-methylcyclopropane-1-sulfonyl)carbamoyl]cyclopropyl]-9-ethyl-14-methoxy-3,6-dioxo-1a,3,4,5,6,9,10,17b,18,18a,19,20,21,21a-tetradecahydro-1H,8H-7,10-methanodicyclopropa[13,14:18,19][1,10,3,6]dioxadiazacyclononadecino[11,12-b]quinoxaline-8-carboxamide (pH and temperature not specified in the publication) [Taylor 2019]; 0.0000049 mM for (1aR,5S,10R,22aR)-5-tert-butyl-9-cyclopropyl-N-[(1R,2R)-2-(difluoromethyl)-1-[(1-methylcyclopropane-1-sulfonyl)carbamoyl]cyclopropyl]-14-methoxy-3,6-dioxo-1,1a,3,4,5,6,9,10,18,19,20,21,22,22a-tetradecahydro-8H-7,10-methanocyclopropa[18,19][1,10,3,6]dioxadiazacyclononadecino[11,12-b]quinoxaline-8-carboxamide (pH and temperature not specified in the publication) [Taylor 2019]
IC50 in Hepacivirus C: 0.0000713 mM for antibody Fv fragment (specific for the HCV NS3 protease domain, IC50: 71.3 nM) [Kasai 2001]; 0.0006 mM for acetyl-Asp-D-Glu-Leu-Ile-(beta-cyclohexylalanine)-Cys-(Me)Ala-Ser-His-Leu-NH2 (IC50: 0.0006 mM, inhibitor is cleaved by NS3/4A protease) [Ingallinella 2000]; 0.001 mM for acetyl-Glu-Asp-Val-Val-Leu-Cys-(1,2,3,4-tetrahydroisoquinoline-3-L-carboxyl)-Nle-Ser-Tyr-NH2 (IC50: 0.001 mM, inhibitor is cleaved by NS3/4A protease) [Ingallinella 2000]; 0.0019 mM for acetyl-Glu-Asp-Val-Val-(alpha-aminobutyryl)-Cys-(1,2,3,4-tetrahydroisoquinoline-3-L-carboxyl)-Nle-Ser-Tyr-NH2 (IC50: 0.0019 mM, inhibitor is cleaved by NS3/4A protease) [Ingallinella 2000]; 0.0034 mM for acetyl-Asp-Glu-(3,3-diphenylalanine)-Ile-(beta-cyclohexylalanine)-Cys-(Me)Ala-Ser-His-Leu-NH2 (IC50: 0.0034 mM, inhibitor is cleaved by NS3/4A protease) [Ingallinella 2000]; 0.0035 mM for acetyl-Glu-Asp-Val-Val-(alpha-aminobutyryl)-Cys-(Me)Ala-Nle-Ser-Tyr-NH2 (IC50: 0.0035 mM, inhibitor is cleaved by NS3/4A protease) [Ingallinella 2000]; 0.032 mM for 2-[1-[2-Carboxy-1-(1-ethylcarbamoyl-3-methyl-butylcarbamoyl)-ethylcarbamoyl]-2-cyclohexyl-ethylcarbamoyl]-cyclohexanecarboxylic acid (IC50: 0.032 mM) [Ingallinella 2002]; 0.3 mM for 2-[1-[1-(1-Carbamoyl-3-methyl-butylcarbamoyl)-2-carboxy-ethylcarbamoyl]-2-cyclohexyl-ethylcarbamoyl]-cyclohexanecarboxylic acid (IC50: 0.015 mM, wild-type enzyme, IC50: 0.017 mM, mutant enzyme K136R, IC50: 0.027 mM, mutant enzyme K136M, IC50: 0.05 mM, mutant enzyme K136S, IC50: above 0.3 mM, mutant enzyme R109Q) [Ingallinella 2002]; 0.0017 mM for 2-(4-Butyl-phenyl)-2-phenylsulfanyl-indan-1,3-dione (IC50: 0.0017 mM) [Liu 2003]; 0.0031 mM for 2-Phenylsulfanyl-2-p-tolyl-indan-1,3-dione (IC50: 0.0031 mM) [Liu 2003]; 0.0036 mM for 2-Methyl-2-phenylsulfanyl-indan-1,3-dione (IC50: 0.0036 mM) [Liu 2003]; 0.012 mM for 2-Phenyl-2-phenylsulfanyl-indan-1,3-dione (IC50: 0.012 mM) [Liu 2003]; 0.000002 mM for 4-[2-[2-(2-Acetylamino-3-carboxy-propionylamino)-4-carboxy-butyrylamino]-3,3-diphenyl-propionylamino]-4-(1-[1-[2-(2-chloro-phenyl)-ethylcarbamoyl]-2-mercapto-ethylcarbamoyl]-2-cyclohexyl-ethylcarbamoyl)-butyric acid (IC50: 2 nM) [Colarusso 2003]; 0.000007 mM for 4-[2-[2-(2-Acetylamino-3-carboxy-propionylamino)-4-carboxy-butyrylamino]-3,3-diphenyl-propionylamino]-4-[2-cyclohexyl-1-(2-mercapto-1-phenethylcarbamoyl-ethylcarbamoyl)-ethylcarbamoyl]-butyric acid (IC50: 7 nM) [Colarusso 2003]; 0.00021 mM for 4-[2-[2-(2-Acetylamino-3-carboxy-propionylamino)-4-carboxy-butyrylamino]-3,3-diphenyl-propionylamino]-4-[2-cyclohexyl-1-[2-mercapto-1-(3-phenyl-propylcarbamoyl)-ethylcarbamoyl]-ethylcarbamoyl]-butyric acid (IC50: 210 nM) [Colarusso 2003]
IC50 in Hepacivirus C: 0.00025 mM for 4-[2-[2-(2-Acetylamino-3-carboxy-propionylamino)-4-carboxy-butyrylamino]-3,3-diphenyl-propionylamino]-4-[1-(1-benzylcarbamoyl-2-mercapto-ethylcarbamoyl)-2-cyclohexyl-ethylcarbamoyl]-butyric acid (IC50: 250 nM) [Colarusso 2003]; 0.0007 mM for 4-(2-[2-[2-(4-carboxy-2-isobutoxycarbonylamino-butyrylamino)-4-methyl-pentanoylamino]-3-mercapto-propionylamino]-ethyl)-3-chloro-benzoic acid (IC50: 0.0007 mM) [Colarusso 2003]; 0.0015 mM for 4-[2-[2-(2-Acetylamino-3-carboxy-propionylamino)-4-carboxy-butyrylamino]-3,3-diphenyl-propionylamino]-4-[2-cyclohexyl-1-[2-mercapto-1-(2-phenyl-cyclopropylcarbamoyl)-ethylcarbamoyl]-ethylcarbamoyl]-butyric acid (IC50: 1500 nM) [Colarusso 2003]; 0.00154 mM for 4-[2-[2-(2-Acetylamino-3-carboxy-propionylamino)-4-carboxy-butyrylamino]-3,3-diphenyl-propionylamino]-4-[2-cyclohexyl-1-[1-(2-cyclohexyl-ethylcarbamoyl)-2-mercapto-ethylcarbamoyl]-ethylcarbamoyl]-butyric acid (IC50: 1540 nM) [Colarusso 2003]; 0.0017 mM for 4-[2-[2-(2-Acetylamino-3-carboxy-propionylamino)-4-carboxy-butyrylamino]-3,3-diphenyl-propionylamino]-4-[2-cyclohexyl-1-[1-(indan-2-ylcarbamoyl)-2-mercapto-ethylcarbamoyl]-ethylcarbamoyl]-butyric acid (IC50: 1700 nM) [Colarusso 2003]; 0.002 mM for 4-(2-[2-[2-(4-carboxy-2-isobutoxycarbonylamino-butyrylamino)-4-methyl-pentanoylamino]-3-mercapto-propionylamino]-ethyl)-benzoic acid (IC50: 0.002 mM) [Colarusso 2003]; 0.0032 mM for 4-(2-[2-[2-(4-Carboxy-2-isobutoxycarbonylamino-butyrylamino)-4-methyl-pentanoylamino]-3-mercapto-propionylamino]-ethyl)-3-chloro-benzoic acid methyl ester (IC50: 0.0032 mM) [Colarusso 2003]; 0.0065 mM for 4-tert-Butoxycarbonylamino-4-(1-[1-[2-(2-chloro-phenyl)-ethylcarbamoyl]-2-mercapto-ethylcarbamoyl]-3-methyl-butylcarbamoyl)-butyric acid (IC50: 0.0065 mM) [Colarusso 2003]; 0.0092 mM for 3-(2-[2-[2-(4-carboxy-2-isobutoxycarbonylamino-butyrylamino)-4-methyl-pentanoylamino]-3-mercapto-propionylamino]-ethyl)-benzoic acid (IC50: 0.0092 mM) [Colarusso 2003]; 0.017 mM for 4-(2-[2-[2-(4-Carboxy-2-isobutoxycarbonylamino-butyrylamino)-4-methyl-pentanoylamino]-3-mercapto-propionylamino]-ethyl)-benzoic acid methyl ester (IC50: 0.017 mM) [Colarusso 2003]; 0.019 mM for 4-Isobutoxycarbonylamino-4-[1-(2-mercapto-1-phenethylcarbamoyl-ethylcarbamoyl)-3-methyl-butylcarbamoyl]-butyric acid (IC50: 0.019 mM) [Colarusso 2003]; 0.025 mM for 3-(2-[2-[2-(4-Carboxy-2-isobutoxycarbonylamino-butyrylamino)-4-methyl-pentanoylamino]-3-mercapto-propionylamino]-ethyl)-benzoic acid methyl ester (IC50: 0.025 mM) [Colarusso 2003]
IC50 in Hepacivirus C: 0.027 mM for 4-tert-Butoxycarbonylamino-4-[1-(2-mercapto-1-phenethylcarbamoyl-ethylcarbamoyl)-3-methyl-butylcarbamoyl]-butyric acid (IC50: 0.027 mM) [Colarusso 2003]; 0.04 mM for 4-Benzyloxycarbonylamino-4-[1-(2-mercapto-1-phenethylcarbamoyl-ethylcarbamoyl)-3-methyl-butylcarbamoyl]-butyric acid (IC50: 0.04 mM) [Colarusso 2003]; 0.054 mM for 2-(2-[2-[2-(4-Carboxy-2-isobutoxycarbonylamino-butyrylamino)-4-methyl-pentanoylamino]-3-mercapto-propionylamino]-ethyl)-benzoic acid methyl ester (IC50: 0.054 mM) [Colarusso 2003]; 0.07 mM for 4-[2-[2-(2-Acetylamino-3-carboxy-propionylamino)-4-carboxy-butyrylamino]-3,3-diphenyl-propionylamino]-4-[2-cyclohexyl-1-[2-mercapto-1-(methyl-phenethyl-carbamoyl)-ethylcarbamoyl]-ethylcarbamoyl]-butyric acid (IC50: 0.07 mM) [Colarusso 2003]; 0.1 mM for 2-(2-[2-[2-(4-Carboxy-2-isobutoxycarbonylamino-butyrylamino)-4-methyl-pentanoylamino]-3-mercapto-propionylamino]-ethyl)-benzoic acid (IC50: above 0.1 mM) [Colarusso 2003]; 0.2 mM for 4-[1-(1-Benzylcarbamoyl-2-mercapto-ethylcarbamoyl)-3-methyl-butylcarbamoyl]-4-tert-butoxycarbonylamino-butyric acid (IC50: above 0.2 mM) [Colarusso 2003]; 0.2 mM for 4-tert-Butoxycarbonylamino-4-[1-(1-carboxy-2-mercapto-ethylcarbamoyl)-3-methyl-butylcarbamoyl]-butyric acid (IC50: above 0.2 mM) [Colarusso 2003]; 0.4 mM for [1-[1-(2-Mercapto-1-phenethylcarbamoyl-ethylcarbamoyl)-3-methyl-butylcarbamoyl]-2-methyl-propyl]-carbamic acid benzyl ester (IC50: 0.4 mM) [Colarusso 2003]; 0.00063 mM for 1-[[1-[2-(2-acetylamino-2-cyclohexyl-acetylamino)-3-methyl-butyryl]-4-(naphthalen-1-ylmethoxy)-pyrrolidine-2-carbonyl]-amino]-2-vinyl-cyclopropanecarboxylic acid (IC50: 0.00063 mM) [Rancourt 2004]; 0.0048 mM for 1-[[1-[2-(2-Acetylamino-2-cyclohexyl-acetylamino)-3-methyl-butyryl]-4-(naphthalen-1-ylmethoxy)-pyrrolidine-2-carbonyl]-amino]-2-ethyl-cyclopropanecarboxylic acid (IC50: 0.0048 mM) [Rancourt 2004]; 0.0097 mM for 1-([1-[2-(2-acetylamino-2-cyclohexyl-acetylamino)-3-methyl-butyryl]-4-benzyloxy-pyrrolidine-2-carbonyl]-amino)-2-vinyl-cyclopropanecarboxylic acid (IC50: 0.0097 mM) [Rancourt 2004]; 0.014 mM for 1-[[1-[2-(2-acetylamino-2-cyclohexyl-acetylamino)-3-methyl-butyryl]-4-(naphthalen-1-ylmethoxy)-pyrrolidine-2-carbonyl]-amino]-cyclopropanecarboxylic acid (IC50: 0.014 mM) [Rancourt 2004]; 0.14 mM for 2-([1-[2-(2-acetylamino-2-cyclohexyl-acetylamino)-3-methyl-butyryl]-4-benzyloxy-pyrrolidine-2-carbony]}-amino)-3-mercapto-propionic acid (IC50: 0.14 mM) [Rancourt 2004]; 0.31 mM for 1-[[1-[2-(2-Acetylamino-2-cyclohexyl-acetylamino)-3-methyl-butyryl]-4-(naphthalen-1-ylmethoxy)-pyrrolidine-2-carbonyl]-amino]-2,2-diethyl-cyclopropanecarboxylic acid (IC50: 0.31 mM) [Rancourt 2004]
IC50 in Hepacivirus C: 0.33 mM for 1-([1-[2-(2-acetylamino-2-cyclohexyl-acetylamino)-3-methyl-butyryl]-4-benzyloxy-pyrrolidine-2-carbonyl]-amino)-cyclopropanecarboxylic acid (IC50: 0.33 mM) [Rancourt 2004]; 0.53 mM for 2-([1-[2-(2-acetylamino-2-cyclohexyl-acetylamino)-3-methyl-butyryl]-4-benzyloxy-pyrrolidine-2-carbonyl]-amino)-pentanoic acid (IC50: 0.53 mM) [Rancourt 2004]; 0.0008 mM for 1-[[1-[2-(2-Acetylamino-2-cyclohexyl-acetylamino)-3-methyl-butyryl]-4-(7-methoxy-quinolin-4-yloxy)-pyrrolidine-2-carbonyl]-amino]-cyclopropanecarboxylic acid (IC50: 0.0008 mM) [Poupart 2001]; 0.002 mM for 1-[[1-[2-(2-Acetylamino-2-cyclohexyl-acetylamino)-3-methyl-butyryl]-4-(7-chloro-quinolin-4-yloxy)-pyrrolidine-2-carbonyl]-amino]-cyclopropanecarboxylic acid (IC50: 0.002 mM) [Poupart 2001]; 0.004 mM for 1-[[1-[2-(2-Acetylamino-2-cyclohexyl-acetylamino)-3-methyl-butyryl]-4-(isoquinolin-4-yloxy)-pyrrolidine-2-carbonyl]-amino]-cyclopropanecarboxylic acid (IC50: 0.004 mM) [Poupart 2001]; 0.005 mM for 1-[[1-[2-(2-Acetylamino-2-cyclohexyl-acetylamino)-3-methyl-butyryl]-4-(quinolin-4-yloxy)-pyrrolidine-2-carbonyl]-amino]-cyclopropanecarboxylic acid (IC50: 0.005 mM) [Poupart 2001]; 0.006 mM for 1-[[1-[2-(2-Acetylamino-2-cyclohexyl-acetylamino)-3-methyl-butyryl]-4-(biphenyl-3-yloxy)-pyrrolidine-2-carbonyl]-amino]-cyclopropanecarboxylic acid (IC50: 0.006 mM) [Poupart 2001]; 0.006 mM for 1-[[1-[2-(2-Acetylamino-2-cyclohexyl-acetylamino)-3-methyl-butyryl]-4-(3'-nitro-biphenyl-3-yloxy)-pyrrolidine-2-carbonyl]-amino]-cyclopropanecarboxylic acid (IC50: 0.006 mM) [Poupart 2001]; 0.006 mM for 1-([4-(3'-Acetylamino-biphenyl-3-yloxy)-1-[2-(2-acetylamino-2-cyclohexyl-acetylamino)-3-methyl-butyryl]-pyrrolidine-2-carbonyl]-amino)-cyclopropanecarboxylic acid (IC50: 0.006 mM) [Poupart 2001]; 0.006 mM for 1-[[1-[2-(2-Acetylamino-2-cyclohexyl-acetylamino)-3-methyl-butyryl]-4-(7-trifluoromethyl-quinolin-4-yloxy)-pyrrolidine-2-carbonyl]-amino]-cyclopropanecarboxylic acid (IC50: 0.006 mM) [Poupart 2001]; 0.008 mM for 1-[[1-[2-(2-Acetylamino-2-cyclohexyl-acetylamino)-3-methyl-butyryl]-4-(isoquinolin-1-yloxy)-pyrrolidine-2-carbonyl]-amino]-cyclopropanecarboxylic acid (IC50: 0.008 mM) [Poupart 2001]; 0.009 mM for 1-[[1-[2-(2-Acetylamino-2-cyclohexyl-acetylamino)-3-methyl-butyryl]-4-(7-trifluoromethyl-quinolin-4-ylsulfanyl)-pyrrolidine-2-carbonyl]-amino]-cyclopropanecarboxylic acid (IC50: 0.009 mM) [Poupart 2001]; 0.01 mM for 1-[[1-[2-(2-Acetylamino-2-cyclohexyl-acetylamino)-3-methyl-butyryl]-4-(4-iodo-phenoxy)-pyrrolidine-2-carbonyl]-amino]-cyclopropanecarboxylic acid (IC50: 0.01 mM) [Poupart 2001]
IC50 in Hepacivirus C: 0.016 mM for 1-[[1-[2-(2-Acetylamino-2-cyclohexyl-acetylamino)-3-methyl-butyryl]-4-(6-methoxy-quinolin-4-yloxy)-pyrrolidine-2-carbonyl]-amino]-cyclopropanecarboxylic acid (IC50: 0.016 mM) [Poupart 2001]; 0.02 mM for 1-[[1-[2-(2-Acetylamino-2-cyclohexyl-acetylamino)-3-methyl-butyryl]-4-(benzothiazol-2-yloxy)-pyrrolidine-2-carbonyl]-amino]-cyclopropanecarboxylic acid (IC50: 0.02 mM) [Poupart 2001]; 0.02 mM for 1-[[1-[2-(2-Acetylamino-2-cyclohexyl-acetylamino)-3-methyl-butyryl]-4-(benzothiazol-2-ylsulfanyl)-pyrrolidine-2-carbonyl]-amino]-cyclopropanecarboxylic acid (IC50: 0.02 mM) [Poupart 2001]; 0.025 mM for 1-[[1-[2-(2-Acetylamino-2-cyclohexyl-acetylamino)-3-methyl-butyryl]-4-(4-bromo-phenoxy)-pyrrolidine-2-carbonyl]-amino]-cyclopropanecarboxylic acid (IC50: 0.025 mM) [Poupart 2001]; 0.025 mM for 1-[[1-[2-(2-Acetylamino-2-cyclohexyl-acetylamino)-3-methyl-butyryl]-4-(2-bromo-phenoxy)-pyrrolidine-2-carbonyl]-amino]-cyclopropanecarboxylic acid (IC50: 0.025 mM) [Poupart 2001]; 0.032 mM for 1-[[1-[2-(2-Acetylamino-2-cyclohexyl-acetylamino)-3-methyl-butyryl]-4-(3-morpholin-4-yl-phenoxy)-pyrrolidine-2-carbonyl]-amino]-cyclopropanecarboxylic acid (IC50: 0.032 mM) [Poupart 2001]; 0.035 mM for 1-[[1-[2-(2-Acetylamino-2-cyclohexyl-acetylamino)-3-methyl-butyryl]-4-(biphenyl-4-yloxy)-pyrrolidine-2-carbonyl]-amino]-cyclopropanecarboxylic acid (IC50: 0.035 mM) [Poupart 2001]; 0.035 mM for 1-[[1-[2-(2-Acetylamino-2-cyclohexyl-acetylamino)-3-methyl-butyryl]-4-(4'-methoxy-biphenyl-4-yloxy)-pyrrolidine-2-carbonyl]-amino]-cyclopropanecarboxylic acid (IC50: 0.035 mM) [Poupart 2001]; 0.04 mM for 1-[[1-[2-(2-Acetylamino-2-cyclohexyl-acetylamino)-3-methyl-butyryl]-4-(4-bromo-phenylsulfanyl)-pyrrolidine-2-carbonyl]-amino]-cyclopropanecarboxylic acid (IC50: 0.04 mM) [Poupart 2001]; 0.05 mM for 1-[[1-[2-(2-Acetylamino-2-cyclohexyl-acetylamino)-3-methyl-butyryl]-4-(4-chloro-phenoxy)-pyrrolidine-2-carbonyl]-amino]-cyclopropanecarboxylic acid (IC50: 0.05 mM) [Poupart 2001]; 0.05 mM for 1-[[1-[2-(2-Acetylamino-2-cyclohexyl-acetylamino)-3-methyl-butyryl]-4-(3-bromo-phenoxy)-pyrrolidine-2-carbonyl]-amino]-cyclopropanecarboxylic acid (IC50: 0.05 mM) [Poupart 2001]; 0.08 mM for 1-([1-[2-(2-Acetylamino-2-cyclohexyl-acetylamino)-3-methyl-butyryl]-4-phenoxy-pyrrolidine-2-carbonyl]-amino)-cyclopropanecarboxylic acid (IC50: above 0.08 mM) [Poupart 2001]; 0.1 mM for 1-[[1-[2-(2-Acetylamino-2-cyclohexyl-acetylamino)-3-methyl-butyryl]-4-(4-fluoro-phenoxy)-pyrrolidine-2-carbonyl]-amino]-cyclopropanecarboxylic acid (IC50: 0.1 mM) [Poupart 2001]

Enzyme: EC 3.4.21.98: hepacivirin.

References:
[Kasai 2001] Kasai, N.; Tsumoto, K.; Niwa, S.; Misawa, S.; Ueno, T.; Hayashi, H.; Kumagai, I. Inhibition of the Hepatitis C Virus NS3 Protease Activity by Fv Fragment of Antibody 8D4 (2001), Biochem. Biophys. Res. Commun., 281, 416-424.
[Ingallinella 2000] Ingallinella, P.; Bianchi, E.; Ingenito, R.; Koch, U.; Steinkühler, C.; Altamura, S.; Pessi, A. Optimization of the P'-region of peptide inhibitors of hepatitis C virus NS3/4A protease (2000), Biochemistry, 39, 12898-12906.
[Ingallinella 2002] Ingallinella, P.; Fattori, D.; Altamura, S.; Steinkuhler, C.; Koch, U.; Cicero, D.; Bazzo, R.; Cortese, R.; Bianchi, E.; Pessi, A. Prime site binding inhibitors of a serine protease: NS3/4A of hepatitis C virus (2002), Biochemistry, 41, 5483-5492.
[Liu 2003] Liu, Y.; Saldivar, A.; Bess, J.; Solomon, L.; Chen, C.M.; Tripathi, R.; Barrett, L.; Richardson, P.L.; Molla, A.; Kohlbrenner, W.; Kati, W. Investigating the origin of the slow-binding inhibition of HCV NS3 serine protease by a novel substrate based inhibitor (2003), Biochemistry, 42, 8862-8869.
[Colarusso 2003] Colarusso, S.; Koch, U.; Gerlach, B.; Steinkuhler, C.; De Francesco, R.; Altamura, S.; Matassa, V.G.; Narjes, F. Phenethyl amides as novel noncovalent inhibitors of hepatitis C virus NS3/4A protease: discovery, initial SAR, and molecular modeling (2003), J. Med. Chem., 46, 345-348.
[Rancourt 2004] Rancourt, J.; Cameron, D.R.; Gorys, V.; Lamarre, D.; Poirier, M.; Thibeault, D.; Llinas-Brunet, M. Peptide-based inhibitors of the hepatitis C virus NS3 protease: structure-activity relationship at the C-terminal position (2004), J. Med. Chem., 47, 2511-2522.
[Poupart 2001] Poupart, M.A.; Cameron, D.R.; Chabot, C.; Ghiro, E.; Goudreau, N.; Goulet, S.; Poirier, M.; Tsantrizos, Y.S. Solid-phase synthesis of peptidomimetic inhibitors for the hepatitis C virus NS3 protease (2001), J. Org. Chem., 66, 4743-4751.
[Liu 2011] Liu, Y.H.; Ramanathan, L.; Malcolm, B.; Njoroge, G.; Chan, T.Y.; Pramanik, B.N. Screening and rank ordering of reversible mechanism-based inhibitors of hepatitis C virus NS3 protease using electrospray ionization mass spectrometry (2011), J. Mass Spectrom., 46, 764-771.
[Belfrage 2016] Belfrage, A.K.; Abdurakhmanov, E.; Kerblom, E.; Brandt, P.; Oshalim, A.; Gising, J.; Skogh, A.; Neyts, J.; Danielson, U.H.; Sandstroem, A. Discovery of pyrazinone based compounds that potently inhibit the drug-resistant enzyme variant R155K of the hepatitis C virus NS3 protease (2016), Bioorg. Med. Chem., 24, 2603-2620 .
[Taylor 2019] Taylor, J.; Zipfel, S.; Ramey, K.; Vivian, R.; Schrier, A.; Karki, K.; Katana, A.; Kato, D.; Kobayashi, T.; Martinez, R.; Sangi, M.; Siegel, D.; Tran, C.; Yang, Z.; Zablocki, J.; Yang, C.; Wang, Y.; Wang, K.; Chan, K.; Barauskas, O.; Cheng, G.; Jin, D. Discovery of the pan-genotypic hepatitis C virus NS3/4A protease inhibitor voxilaprevir (GS-9857) A component of Vosevi (2019), Bioorg. Med. Chem. Lett., 29, 2428,2436 .